Glycine, serine and threonine metabolism in Ligilactobacillus salivarius DSM 20555 = ATCC 11741
Subsystem of Koduru2022 - Lactobacillus salivarius ATCC 11741 (BioModels MODEL2210190008), a genome-scale metabolic model of Ligilactobacillus salivarius DSM 20555 = ATCC 11741. It holds 12 reactions and 12 genes.

1. threonine synthase (4HTHRS), EC 4.2.3.1
   H2O + O-Phospho-4-hydroxy-L-threonine -> 4-Hydroxy-L-threonine + Phosphate  (cytoplasm)
   Genes: COBRAProtein9 [HMPREF0545_RS07960]

2. homoserine kinase (HSK), EC 2.7.1.39
   ATP + L-Homoserine -> ADP + H+ + O-Phospho-L-homoserine  (cytoplasm)
   Genes: COBRAProtein276 [HMPREF0545_RS07975]

3. threonine synthase (THRS), EC 4.2.3.1
   H2O + O-Phospho-L-homoserine -> Phosphate + L-Threonine  (cytoplasm)
   Genes: COBRAProtein9 [HMPREF0545_RS07960]

4. threonine aldolase (THRA), EC 4.1.2.5
   L-Threonine <-> Acetaldehyde + Glycine  (cytoplasm)
   Genes: COBRAProtein222 [HMPREF0545_RS04480]

5. L-threonine dehydrogenase (THRD), EC 1.1.1.103
   NAD+ + L-Threonine -> L-2-Amino-3-oxobutanoate + H+ + NADH  (cytoplasm)
   Genes: COBRAProtein513 [HMPREF0545_RS01310]

6. phosphoglycerate dehydrogenase (PGCD), EC 1.1.1.95
   3-Phospho-D-glycerate + NAD+ -> 3-Phosphohydroxypyruvate + H+ + NADH  (cytoplasm)
   Genes: COBRAProtein355 [HMPREF0545_RS05530] or COBRAProtein356 [HMPREF0545_RS06495] or COBRAProtein355 [HMPREF0545_RS05530]

7. phosphoserine transaminase (PSERT), EC 2.6.1.52
   3-Phosphohydroxypyruvate + L-Glutamate -> 2-Oxoglutarate + O-Phospho-L-serine  (cytoplasm)
   Genes: COBRAProtein405 [HMPREF0545_RS06490]

8. L-serine deaminase (SERD_L), EC 4.3.1.17
   L-Serine -> Ammonium + Pyruvate  (cytoplasm)
   Genes: COBRAProtein442 [HMPREF0545_RS01395] and COBRAProtein443 [HMPREF0545_RS01400]

9. S aminomethyldihydrolipoylprotein 6S tetrahydrofolate aminomethyltransferase ammonia forming (AMDHAT), EC 2.1.2.10
   S aminomethyldihydrolipoamide + 5,6,7,8-Tetrahydrofolate -> Lipoamide + 5,10-Methylenetetrahydrofolate + Ammonia  (cytoplasm)
   Genes: COBRAProtein218 [HMPREF0545_RS03760]

10. L-homeserine ammonia-lyase (CYSTGS), EC 4.4.1.1
   L-Homoserine -> 2-Oxobutanoate + Ammonium  (cytoplasm)
   Genes: COBRAProtein121 [HMPREF0545_RS08895]

11. glycerate dehydrogenase (HPYRRx), EC 1.1.1.29
   H+ + Hydroxypyruvate + NADH <-> (R)-Glycerate + NAD+  (cytoplasm)
   Genes: COBRAProtein355 [HMPREF0545_RS05530]

12. L-serine hydrolyase (SERH), EC 4.2.1.20
   C'-(3-Indolyl)-glycerol 3-phosphate + L-Serine <-> Glyceraldehyde 3-phosphate + H2O + L-Tryptophan  (cytoplasm)
   Genes: COBRAProtein590 [HMPREF0545_RS03335]